Pathway figure: Labeling patterns in end products and pathway intermediates derived from the metabolism of [1-13C], [2-13C], and/or [3-13C]Glc in B
Paper: Catabolism of Glucose and Lactose in Bifidobacterium animalis subsp. lactis, Studied by 13C Nuclear Magnetic Resonance. Irene González-Rodríguez, et al. Appl Environ Microbiol. 2013 Dec;79(24):7628-7638. PMC3837816, F6

Caption: Schematic representation of labeling patterns in end products and pathway intermediates derived from the metabolism of [1-13C], [2-13C], and/or [3-13C]Glc in B. animalis subsp. lactis BB-12. For the sake of simplicity, the metabolic pathway shown begins with two fructose molecules. The carbons of one fructose molecule are numbered in red, and the carbons of the second fructose molecule are numbered in black. These numbers allow the origin of carbon for each product formed in this metabolic pathway to be followed. The carbons highlighted with red originate from Glc labeled on carbon 1 ([1-13C]Glc), the blue carbons are from [2-13C]Glc, and the green carbons are from [3-13C]Glc. To determine the fate of carbon 1 on Glc, the products with carbons highlighted with red must be followed. To determine the fate of carbon 2 on Glc, the carbons highlighted with blue must be followed; similarly, the carbons highlighted with green trace the label originating from [3-13C]Glc. End products (and relevant pathway intermediates) derived from [1-13C]Glc, [2-13C]Glc, and [3-13C]Glc are boxed in red, blue, and green, respectively. The labeled end products from [1-13C]Glc are as follows: two [2-13C]acetate molecules, one [3-13C]lactate molecule, and one [2-13C]ethanol molecule. The labeled end products from [2-13C]Glc are as follows: two [1-13C]acetate molecules, one [2-13C]lactate molecule, and one [1-13C]ethanol molecule. The labeled end products from [3-13C]Glc are as follows: one [1,2-13C]acetate molecule, one [2,3-13C]lactate molecule, and one [1,2-13C]ethanol molecule. Dashed arrow, lower Embden-Meyerhof-Parnas pathway. For abbreviations, see the legend to .
